EC 1.1.5.3, glycerol-3-phosphate dehydrogenase (SABIO-RK enzyme)
Other names: sn-glycerol 3-phosphate:quinone oxidoreductase; alpha-glycerophosphate dehydrogenase; alpha-glycerophosphate dehydrogenase (acceptor); anaerobic glycerol-3-phosphate dehydrogenase; DL-glycerol 3-phosphate oxidase (misleading); FAD-dependent glycerol-3-phosphate dehydrogenase; FAD-dependent sn-glycerol-3-phosphate dehydrogenase; FAD-GPDH; FAD-linked glycerol 3-phosphate dehydrogenase; FAD-linked L-glycerol-3-phosphate dehydrogenase; flavin-linked glycerol-3-phosphate dehydrogenase; flavoprotein-linked L-glycerol 3-phosphate dehydrogenase; glycerol 3-phosphate cytochrome c reductase (misleading); glycerol phosphate dehydrogenase; glycerol phosphate dehydrogenase (acceptor); glycerol phosphate dehydrogenase (FAD); glycerol-3-phosphate CoQ reductase; glycerol-3-phosphate dehydrogenase (flavin-linked); glycerol-3-phosphate:CoQ reductase; glycerophosphate dehydrogenase; L-3-glycerophosphate-ubiquinone oxidoreductase; L-glycerol-3-phosphate dehydrogenase (ambiguous); L-glycerophosphate dehydrogenase; mGPD; mitochondrial glycerol phosphate dehydrogenase; NAD+-independent glycerol phosphate dehydrogenase; pyridine nucleotide-independent L-glycerol 3-phosphate dehydrogenase; sn-glycerol 3-phosphate oxidase (misleading); sn-glycerol-3-phosphate dehydrogenase; sn-glycerol-3-phosphate:(acceptor) 2-oxidoreductase; sn-glycerol-3-phosphate:acceptor 2-oxidoreductase
Class: Oxidoreductases > Acting on the CH-OH group of donors > With a quinone or similar compound as acceptor

Reactions measured:
- sn-Glycerol 3-phosphate + Acceptor <-> Glycerone phosphate + Reduced acceptor
- NAD+ + sn-Glycerol 3-phosphate <-> Glycerone phosphate + NADH + H+
- FAD + sn-Glycerol 3-phosphate <-> Glycerone phosphate + FADH2